Tex19.2 (MGI:MGI:1918206)
GO-CAM causal activity model. Organism: Mus musculus.

Annotated activities:
- Tex19.2 has protein binding; input Ubr2 [physical interaction: PMID 21103378]
Other statements:
- Tex19.2 (located in nucleus) [direct assay: PMID 18096721]